Organism: Homo sapiens

Complexes listed under this subunit:
- [this subunit] x2 [PDB; PDB:4gs0, PDB:4hjq]
- KLRC1, [this subunit] [PDB; PDB:2yu7, PDB:2rmx]

Subunit: PTPN6